MNXR202922: reaction in the MetaNetX namespace

Reaction: acetyl-CoA + a medium-chain fatty acyl-CoA = a medium-chain 3-oxoacyl-CoA + CoA
Not balanced or not checked.
Compounds:
- acetyl-CoA (MNXM1104266; chebi:57288), C23H34N7O17P3S, charge -4, SMILES CC(=O)SCCNC(=O)CCNC(=O)[C@H](O)C(C)(C)COP(=O)([O-])OP(=O)([O-])OC[C@H]1O[C@@H](N2C=NC3=C2N=CN=C3N)[C@H](O)[C@@H]1OP(=O)([O-])[O-]
- a medium-chain fatty acyl-CoA (MNXM61284; chebi:90546), C22H31N7O17P3S*, charge -4, SMILES [*]C(=O)SCCNC(=O)CCNC(=O)[C@H](O)C(C)(C)COP(=O)([O-])OP(=O)([O-])OC[C@H]1O[C@@H](N2C=NC3=C2N=CN=C3N)[C@H](O)[C@@H]1OP(=O)([O-])[O-]
- a medium-chain 3-oxoacyl-CoA (MNXM1561343; chebi:229604), C24H33N7O18P3S*, charge -4, SMILES [*]C(=O)CC(=O)SCCNC(=O)CCNC(=O)[C@H](O)C(C)(C)COP(=O)([O-])OP(=O)([O-])OC[C@H]1O[C@@H](N2C=NC3=C2N=CN=C3N)[C@H](O)[C@@H]1OP(=O)([O-])[O-]
- CoA (MNXM727276; chebi:57287), C21H32N7O16P3S, charge -4, SMILES CC(C)(COP(=O)([O-])OP(=O)([O-])OC[C@H]1O[C@@H](N2C=NC3=C2N=CN=C3N)[C@H](O)[C@@H]1OP(=O)([O-])[O-])[C@@H](O)C(=O)NCCC(=O)NCCS

The same reaction in each source database:
- Rhea 78903: a medium-chain fatty acyl-CoA + acetyl-CoA = a medium-chain 3-oxoacyl-CoA + CoA
